Automatic matches of the figure's words to Homo sapiens gene names (unchecked): TLR4, MYD88, SOCS1, IRAK4, IRAK2, IRAK3, TRAF6, TNFAIP3, TBK1, IRF3, TRAF3, TNF

Caption: MicroRNAs involved in the regulation of TLR4 signaling pathway in intestinal epithelium. Blue arrows indicate stimulation, red arrows indicate inhibition, and dashed red arrows represent the removal of inhibition LPS: Lipopolysaccharide, TLR4: Toll-like receptor-4, TRAP: TNF Receptor-associated protein, MyD88: Myeloid differentiation primary response gene 88, IRAK: Interleukin:1 receptor-associated kinase, TRAF: TNF Receptor-associated factor, TAK1: Transforming growth factor beta-activated kinase-1, TAB: TAK1 binding protein, MAPK: Mitogen-activated protein kinase, NEMO: NF:κB essential modulator, IKKα: IκB kinase alpha, JNK: c:Jun N-terminal kinase, P38: p38 mitogen-activated protein kinase, AP-1: Activator protein-1, IRF3: Interferon regulatory factor-3, IKKα: IκB kinase alpha, TBK1: TANK-binding kinase-1, TRIF: TIR-domain-containing adapter-inducing Interferon-β, TRAM: TRIF-related adapter molecule, NF-κB: Nuclear factor kappa-light-chain enhancer of activated B cells, MD2: Myeloid differentiation factor -2. TNFAIP3: Tumor necrosis factor alpha-induced protein 3. Various miRNAs regulate the TLR4/NF-κB signaling pathway in intestinal epithelial cells, impacting inflammatory responses and epithelial barrier function. hsa-miR-375 inhibits TLR4 expression and NF-κB activation. MiR-155 targets SOCS1 and SHIP1, promoting TLR4/myD88 pathway activation and enhancing inflammation. miR-23a targets TNFAIP3, a negative regulator of the TLR4/NF-κB pathway, leading to increased NF-κB activation and epithelial barrier disruption, contributing to IBD development. MiR-16 inhibits TLR4/NF-κB signaling, enhancing epithelial cell viability, preventing apoptosis, and maintaining tight junction integrity. MiR-146a and miR-323b-5p inhibit IRAK1/4 in the MyD88 pathway, while miR-223 suppresses IKKα, preventing TLR4/MyD88/NF-κB activation. MiR-146a-5p also reduces inflammation by downregulating the IRAK1/TRAF6 pathway. Finally, miR-125b and miR-128-3p regulate the NF-κB pathway by inhibiting TRAF6 in the TRIF-dependent pathway, aiding in barrier integrity maintenance
Paper: MicroRNAs as Key Modulators of Intestinal Barrier Function: Pattern Recognition Receptors, Epithelial Junctional Complexes, and Therapeutic Approaches. Rezzan Sevim, et al. Dig Dis Sci. 2025 Jun 21;70(10). PMC12531326, F3
Pathway figure: MicroRNAs involved in the regulation of TLR4 signaling pathway in intestinal epithelium
